Reaction: 7-alpha-OH-gliclazide (MNXM1092008) [side 1] + H(+) (MNXM1) [side 2] + ADP (MNXM40333) [side 2] + phosphate (MNXM9) [side 2] = 7-alpha-OH-gliclazide (MNXM1092008) [side 2] + ATP (MNXM3) [side 2] + H2O (WATER) [side 2]
Mass and charge balanced. Transport between compartments.
Compounds:
- 7-alpha-OH-gliclazide (MNXM1092008; biggM:7ahglz)
- H(+) (MNXM1; mnx:PROTON), H, charge 1, SMILES [H+]
- ADP (MNXM40333; chebi:456216), C10H12N5O10P2, charge -3, SMILES NC1=NC=NC2=C1N=CN2[C@@H]1O[C@H](COP(=O)([O-])OP(=O)([O-])[O-])[C@@H](O)[C@H]1O
- phosphate (MNXM9; chebi:43474), HO4P, charge -2, SMILES [H]OP(=O)([O-])[O-]
- ATP (MNXM3; chebi:30616), C10H12N5O13P3, charge -4, SMILES NC1=NC=NC2=C1N=CN2[C@@H]1O[C@H](COP(=O)([O-])OP(=O)([O-])OP(=O)([O-])[O-])[C@@H](O)[C@H]1O
- H2O (WATER; mnx:WATER), H2O, charge 0, SMILES [H]O[H]

The same reaction in each source database:
- BiGG: ADP C10H12N5O10P2 [cytosol] + H+ [cytosol] + Phosphate [cytosol] + 7-alpha-OH-gliclazide [extracellular] = ATP C10H12N5O13P3 [cytosol] + H2O H2O [cytosol] + 7-alpha-OH-gliclazide [cytosol]

Names: Excretion of 7-alpha-OH-gliclazide into bile

Source identifiers: BiGG 7AHGLZABCt
MetaNetX MNXR154117
